Relations of Homo sapiens LINC00333 in Comparative Toxicogenomics Database, through Pathway Commons

LINC00333 is affected by S-(1,2-dichlorovinyl)-L-cysteine [PMID 35811015].